Reactions with no subsystem in Schizosaccharomyces pombe (part 1 of 4)
Subsystem of OptFlux repository model SpoMBEL1693, a genome-scale metabolic model of Schizosaccharomyces pombe. It holds 1191 reactions.

- ATP → ADP + Phosphate in the cytosol. MATP, no gene assigned.
- selt + 6 ferrR + 8 H → seld + 6 ferrO + 3 H2O in the cytosol. RXN00003, no gene assigned.
- LAC + NAD ⇌ PYR + NADH + H in the mitochondrion. RXN00007, no gene assigned.
- a_2obut + H + PYR → a_2ahbut + CO2 in the mitochondrion. RXN00244, no gene assigned.
- a_2ahbut + H + NADPH → a_23dhmp + NADP in the mitochondrion. RXN01036, no gene assigned.
- a_23dhmp → a_3mop + H2O in the mitochondrion. RXN00575, no gene assigned.
- AKG + ILE ⇌ a_3mop + GLU in the mitochondrion. RXN01001, no gene assigned.
- ACCoA + GLU → N-Acetyl-L-glutamate + CoA + H in the mitochondrion. RXN00243, no gene assigned.
- N-Acetyl-L-glutamate + ATP → N-Acetyl-L-glutamyl 5-phosphate + ADP in the mitochondrion. RXN00242, no gene assigned.
- N-Acetyl-L-glutamyl 5-phosphate + H + NADPH → N-Acetyl-L-glutamate 5-semialdehyde + NADP + Phosphate in the mitochondrion. RXN00312, no gene assigned.
- N-Acetyl-L-glutamate 5-semialdehyde + GLU → N2-Acetyl-L-ornithine + AKG in the mitochondrion. RXN00256, no gene assigned.
- ICIT + NADP ⇌ AKG + CO2 + NADPH in the mitochondrion. RXN00010, no gene assigned.
- a_4abut + AKG → GLU + Succinic semialdehyde in the mitochondrion. RXN00035, no gene assigned.
- AKG + ALA ⇌ GLU + PYR in the mitochondrion. RXN00333, no gene assigned.
- AKG + ASP ⇌ GLU + OAA in the mitochondrion. RXN00423, no gene assigned.
- ATP + GLU + TRNA (Glu) → AMP + L-Glutamyl-tRNA(Glu) + PPi in the mitochondrion. RXN00862, no gene assigned.
- AKG + LEU ⇌ a_4mop + GLU in the mitochondrion. RXN01045, no gene assigned.
- N2-Acetyl-L-ornithine + GLU → N-Acetyl-L-glutamate + ORN in the mitochondrion. RXN01266, no gene assigned.
- Carbamoyl phosphate + ORN → citr + H + Phosphate in the mitochondrion. RXN01246, no gene assigned.
- ATP + GLU + THF ⇌ ADP + H + Phosphate + THFglu in the mitochondrion. RXN01558, no gene assigned.
- a_34hpp + GLU → AKG + TYR in the mitochondrion. RXN01629, no gene assigned.
- AKG + H + Lipoamide C8H15NOS2 ⇌ CO2 + S Succinyldihydrolipoamide C12H20NO4S2 in the mitochondrion. RXN00323, no gene assigned.
- CoA + S Succinyldihydrolipoamide C12H20NO4S2 → Dihydrolipoamide C8H17NOS2 + sucCoA in the mitochondrion. RXN00324, no gene assigned.
- Dihydrolipoamide C8H17NOS2 + NAD ⇌ H + Lipoamide C8H15NOS2 + NADH in the mitochondrion. RXN00817, no gene assigned.
- GLY + H + Lipoamide C8H15NOS2 ⇌ S aminomethyldihydrolipoamide C9H21N2OS2 + CO2 in the mitochondrion. RXN00815, no gene assigned.
- S aminomethyldihydrolipoamide C9H21N2OS2 + THF → Dihydrolipoamide C8H17NOS2 + mlTHF + NH4 in the mitochondrion. RXN00816, no gene assigned.
- Dihydrolipoamide C8H17NOS2 + NAD → H + Lipoamide C8H15NOS2 + NADH in the mitochondrion. RXN01294, no gene assigned.
- a_3mob + H2O + mlTHF → a_2dhp + THF in the mitochondrion. RXN00115, no gene assigned.
- ATP + FORM + THF → a_10fTHF + ADP + Phosphate in the mitochondrion. RXN00776, no gene assigned.
- a_10fTHF + L-Methionyl-tRNA (Met) → N-Formylmethionyl-tRNA + H + THF in the mitochondrion. RXN00759, no gene assigned.
- ALPRO + THF → DHLPRO + mlTHF + NH4 in the mitochondrion. RXN00819, no gene assigned.
- DHLPRO + NAD ⇌ H + LPRO + NADH in the mitochondrion. RXN00820, no gene assigned.
- GLY + H + LPRO ⇌ ALPRO + CO2 in the mitochondrion. RXN00818, no gene assigned.
- SER + THF ⇌ GLY + H2O + mlTHF in the mitochondrion. RXN00827, no gene assigned.
- GLY + H + sucCoA → a_5aop + CO2 + CoA in the mitochondrion. RXN00330, no gene assigned.
- GLY + NAD + THF → CO2 + mlTHF + NADH + NH4 in the mitochondrion. RXN00868, no gene assigned.
- mlTHF + NADP ⇌ meTHF + NADPH in the mitochondrion. RXN01162, no gene assigned.
- H2O + meTHF ⇌ a_10fTHF + H in the mitochondrion. RXN01158, no gene assigned.
- H2O + meTHF → a_5fTHF + H in the mitochondrion. RXN01556, no gene assigned.
- a_5fTHF + ATP → ADP + meTHF + Phosphate in the mitochondrion. RXN00773, no gene assigned.
- 2 H + mlTHF + NADPH → a_5mTHF + NADP in the mitochondrion. RXN01164, no gene assigned.
- ATP + CoA + SUCC ⇌ ADP + Phosphate + sucCoA in the mitochondrion. RXN01546, no gene assigned.
- AKG + L erythro 4 Hydroxyglutamate C5H8NO5 → a_4H2Oglt + GLU in the mitochondrion. RXN00644, no gene assigned.
- AKG + VAL ⇌ a_3mob + GLU in the mitochondrion. RXN01668, no gene assigned.
- a_3mob + ACCoA + H2O → a_3c3hmp + CoA + H in the mitochondrion. RXN01033, no gene assigned.
- AKG + H + NADPH + NH4 → GLU + H2O + NADP in the mitochondrion. RXN00848, no gene assigned.
- AKG + GLN + H + NADH → 2 GLU + NAD in the mitochondrion. RXN00855, no gene assigned.
- ACCoA + AKG + H2O → CoA + H + 2 Hydroxybutane 1 2 4 tricarboxylate C7H7O7 in the mitochondrion. RXN00922, no gene assigned.
- 2 Hydroxybutane 1 2 4 tricarboxylate C7H7O7 ⇌ But 1 ene 1 2 4 tricarboxylate C7H5O6 + H2O in the mitochondrion. RXN01079, no gene assigned.
- But 1 ene 1 2 4 tricarboxylate C7H5O6 + H2O ⇌ Homoisocitrate C7H7O7 in the mitochondrion. RXN00945, no gene assigned.
- Homoisocitrate C7H7O7 + NAD ⇌ H + NADH + Oxaloglutarate C7H5O7 in the mitochondrion. RXN00943, no gene assigned.
- H + Oxaloglutarate C7H5O7 ⇌ a_2oxoADP + CO2 in the mitochondrion. RXN01269, no gene assigned.
- ATP + TRNA(Tyr) + TYR → AMP + PPi + L-Tyrosyl-tRNA(Tyr) in the mitochondrion. RXN01632, no gene assigned.
- ACCoA + OAA + ADP + Phosphate → CIT + ATP + CoA in the mitochondrion. RXN00024, no gene assigned.
- CIT ⇌ ICIT in the mitochondrion. RXN00255, no gene assigned.
- ACCoA + H2O + OAA → CIT + CoA + H in the mitochondrion. RXN00523, no gene assigned.
- H2O + OAA + ppCoA → a_2mcit + CoA + H in the mitochondrion. RXN01081, no gene assigned.
- MAL + NAD ⇌ H + NADH + OAA in the mitochondrion. RXN01085, no gene assigned.
- H + 2 PYR → alac_S + CO2 in the mitochondrion. RXN00248, no gene assigned.
- alac_S + H + NADPH → a_23dhmb + NADP in the mitochondrion. RXN01035, no gene assigned.
- a_23dhmb → a_3mob + H2O in the mitochondrion. RXN00574, no gene assigned.
- CoA + NAD + PYR → ACCoA + CO2 + NADH in the mitochondrion. RXN01295, no gene assigned.
- 2 ACCoA → AACoA + CoA in the mitochondrion. RXN00232, no gene assigned.
- ACCoA + ATP + HCO3 ⇌ ADP + H + MALCoA + Phosphate in the mitochondrion. RXN00237, no gene assigned.
- ACP + MALCoA ⇌ CoA + MALACP in the mitochondrion. RXN01083, no gene assigned.
- ACACP + 9 H + 3 MALACP + 6 NADPH → 3 ACP + 3 CO2 + 3 H2O + 6 NADP + C080ACP in the mitochondrion. RXN00711, no gene assigned.
- ACP + ACCoA ⇌ ACACP + CoA in the mitochondrion. RXN00251, no gene assigned.
- C080ACP + 3 H + MALACP + 2 NADPH → ACP + CO2 + H2O + 2 NADP + C100ACP in the mitochondrion. RXN00714, no gene assigned.
- C100ACP + 3 H + MALACP + 2 NADPH → ACP + CO2 + H2O + 2 NADP + C120ACP in the mitochondrion. RXN00717, no gene assigned.
- C120ACP + 3 H + MALACP + 2 NADPH → ACP + CO2 + H2O + 2 NADP + C140ACP in the mitochondrion. RXN00720, no gene assigned.
- C140ACP + 3 H + MALACP + 2 NADPH → ACP + CO2 + H2O + 2 NADP + C160ACP in the mitochondrion. RXN00726, no gene assigned.
- C160ACP + 3 H + MALACP + 2 NADPH → ACP + CO2 + H2O + 2 NADP + C180ACP in the mitochondrion. RXN00732, no gene assigned.
- C160ACP + 4 H + MALACP + 3 NADPH + O2 → ACP + CO2 + 3 H2O + 3 NADP + C181ACP in the mitochondrion. RXN00735, no gene assigned.
- C160ACP + 5 H + MALACP + 4 NADPH + 2 O2 → ACP + CO2 + 5 H2O + 4 NADP + C182ACP in the mitochondrion. RXN00736, no gene assigned.
- C140ACP + 4 H + MALACP + 3 NADPH + O2 → ACP + CO2 + 3 H2O + 3 NADP + C161ACP in the mitochondrion. RXN00729, no gene assigned.
- C120ACP + 4 H + MALACP + 3 NADPH + O2 → ACP + CO2 + 3 H2O + 3 NADP + C141ACP in the mitochondrion. RXN00723, no gene assigned.
- ACCoA + H2O → AC + CoA + H in the mitochondrion. RXN00249, no gene assigned.
- AC + ATP + CoA → ACCoA + AMP + PPi in the mitochondrion. RXN00268, no gene assigned.
- ACCoA + Peptide C2H4NO2RC2H2NOR → Nalpha Acetylpeptide C6H7N2O4R2 + CoA + H in the mitochondrion. RXN01298, no gene assigned.
- ICIT + NADP ⇌ AKG + CO2 + NADPH in the cytosol. RXN00009, no gene assigned.
- ACCoA + AKG + H2O → CoA + H + 2 Hydroxybutane 1 2 4 tricarboxylate C7H7O7 in the cytosol. RXN00074, no gene assigned.
- a_2oxoADP + GLU ⇌ L2aADP + AKG in the cytosol. RXN00225, no gene assigned.
- a_4abut + AKG → GLU + Succinic semialdehyde in the cytosol. RXN00226, no gene assigned.
- AKG + ALA ⇌ GLU + PYR in the cytosol. RXN00332, no gene assigned.
- AKG + ASP ⇌ GLU + OAA in the cytosol. RXN00422, no gene assigned.
- ATP + Dihydropteroate + GLU → ADP + DHF + H + Phosphate in the cytosol. RXN00580, no gene assigned.
- DHF + NAD → FOL + NADH + H in the cytosol. RXN00140, no gene assigned.
- FOL + 2 NADH + 2 H → THF + 2 NAD in the cytosol. RXN00141, no gene assigned.
- a_10fTHF + 5-Amino-1-(5-Phospho-D-ribosyl)imidazole-4-carboxamide ⇌ faicar + THF in the cytosol. RXN00321, no gene assigned.
- ATP + FORM + THF → a_10fTHF + ADP + Phosphate in the cytosol. RXN00775, no gene assigned.
- a_10fTHF + N1-(5-Phospho-D-ribosyl)glycinamide → fgar + H + THF in the cytosol. RXN00810, no gene assigned.
- SER + THF ⇌ GLY + H2O + mlTHF in the cytosol. RXN00826, no gene assigned.
- ATP + GLY + TRNA(Gly) → AMP + Glycyl-tRNA(Gly) + PPi in the cytosol. RXN00879, no gene assigned.
- ATP + Gamma-L-Glutamyl-L-cysteine + GLY → ADP + Reduced glutathione + H + Phosphate in the cytosol. RXN00902, no gene assigned.
- Formaldehyde + Reduced glutathione + NAD ⇌ S-Formylglutathione + H + NADH in the cytosol. RXN00659, no gene assigned.
- S-Formylglutathione + H2O ⇌ FORM + Reduced glutathione + H in the cytosol. RXN01513, no gene assigned.
- Reduced glutathione + Methylglyoxal → lgt_S in the cytosol. RXN00874, no gene assigned.
- H2O + lgt_S → Reduced glutathione + H + dLAC in the cytosol. RXN00872, no gene assigned.
- 2 Ferricytochrome c C42H52FeN8O6S2 + dLAC → 2 Ferrocytochrome c C42H53FeN8O6S2 + PYR in the cytosol. RXN00059, no gene assigned.
- PYR + H → ACAL + CO2 in the cytosol. TRANS14, no gene assigned.
- ACAL + H2O + NAD → AC + 2 H + NADH in the cytosol. RXN00051, no gene assigned.
- AC + ATP + CoA → ACCoA + AMP + PPi in the cytosol. RXN00267, no gene assigned.
- ACCoA + H2O → AC + CoA + H in the cytosol. RXN00042, no gene assigned.
- 2 ACCoA → AACoA + CoA in the cytosol. RXN00231, no gene assigned.
- CoA + H + hmgCoA ⇌ AACoA + ACCoA + H2O in the cytosol. RXN00960, no gene assigned.
- ACCoA + ATP + HCO3 ⇌ ADP + H + MALCoA + Phosphate in the cytosol. RXN00236, no gene assigned.
- ACCoA + 8 H + 3 MALCoA + 6 NADPH → 3 CO2 + 4 CoA + 2 H2O + 6 NADP + C080 in the cytosol. RXN00709, no gene assigned.
- C080 + 3 H + MALCoA + 2 NADPH → CO2 + CoA + H2O + 2 NADP + C100 in the cytosol. RXN00712, no gene assigned.
- C100 + 3 H + MALCoA + 2 NADPH → CO2 + CoA + H2O + 2 NADP + C120 in the cytosol. RXN00715, no gene assigned.
- C120ACP + H2O ⇌ ACP + H + C120 in the cytosol. RXN00664, no gene assigned.
- ACP + ACCoA ⇌ ACACP + CoA in the cytosol. RXN00250, no gene assigned.
- C140ACP + H2O ⇌ ACP + H + C140 in the cytosol. RXN00667, no gene assigned.
- C141ACP + H2O ⇌ ACP + H + C141 in the cytosol. RXN00671, no gene assigned.
- C160ACP + H2O ⇌ ACP + H + C160 in the cytosol. RXN00675, no gene assigned.
- C161ACP + H2O ⇌ ACP + H + C161 in the cytosol. RXN00680, no gene assigned.
- C180ACP + H2O ⇌ ACP + H + C180 in the cytosol. RXN00684, no gene assigned.
- C181ACP + H2O ⇌ ACP + H + C181 in the cytosol. RXN00687, no gene assigned.
- C182ACP + H2O ⇌ ACP + H + C182 in the cytosol. RXN00690, no gene assigned.
- ACP + MALCoA ⇌ CoA + MALACP in the cytosol. RXN01082, no gene assigned.
- C182 + ATP + CoA ⇌ AMP + C182CoA + PPi in the cytosol. RXN00708, no gene assigned.
- C181 + ATP + CoA ⇌ AMP + C181CoA + PPi in the cytosol. RXN00707, no gene assigned.
- AGL3P + 0.006 C120CoA + 0.004 C140CoA + 0.114 C160CoA + 0.012 C161CoA + 0.054 C180CoA + 0.815 C181CoA → pa + CoA in the cytosol. RXN00311, no gene assigned.
- H2O + pa → a_12dgr + Phosphate in the cytosol. RXN00550, no gene assigned.
- a_12dgr + CDPEA ⇌ CMP + H + pe in the cytosol. RXN00654, no gene assigned.
- SAM + 0.01 pe → SAH + H + 0.01 ptdmeeta in the cytosol. RXN01303, no gene assigned.
- SAM + 0.01 ptdmeeta → SAH + H + 0.01 ptd2meeta in the cytosol. RXN01111, no gene assigned.
- SAM + ptd2meeta → SAH + H + pc in the cytosol. RXN01354, no gene assigned.
- a_12dgr + pc → a_1agpc + TAG in the cytosol. RXN01286, no gene assigned.
- H2O + 0.01 TAG → 0.01 a_12dgr + 0.02 C100 + 0.06 C120 + H + 0.27 C160 + 0.17 C161 + 0.05 C180 + 0.24 C181 + 0.1 C140 in the cytosol. RXN01551, no gene assigned.
- C120 + 3 H + MALCoA + 2 NADPH → CO2 + CoA + H2O + 2 NADP + C140 in the cytosol. RXN00718, no gene assigned.
- C140 + ATP + CoA ⇌ AMP + C140CoA + PPi in the cytosol. RXN00696, no gene assigned.
- C140CoA + 3 H + MALCoA + 2 NADPH → CO2 + CoA + H2O + 2 NADP + C160CoA in the cytosol. RXN00725, no gene assigned.
- C160 + ATP + CoA ⇌ AMP + C160CoA + PPi in the cytosol. RXN00702, no gene assigned.
- C160CoA + 3 H + MALCoA + 2 NADPH → CO2 + CoA + H2O + 2 NADP + C180CoA in the cytosol. RXN00731, no gene assigned.
- C180 + ATP + CoA ⇌ AMP + C180CoA + PPi in the cytosol. RXN00706, no gene assigned.
- GL3P + 0.006 C120CoA + 0.004 C140CoA + 0.114 C160CoA + 0.012 C161CoA + 0.054 C180CoA + 0.815 C181CoA → AGL3P + CoA in the cytosol. RXN00811, no gene assigned.
- DHAP + 0.006 C120CoA + 0.004 C140CoA + 0.114 C160CoA + 0.012 C161CoA + 0.054 C180CoA + 0.815 C181CoA → a_1agly3p + CoA in the cytosol. RXN00812, no gene assigned.
- a_1agly3p + H + NADPH → AGL3P + NADP in the cytosol. RXN00281, no gene assigned.
- 0.01 a_1agpc + 0.02 C100CoA + 0.06 C120CoA + 0.17 C161CoA + 0.24 C181CoA + 0.27 C160CoA + 0.05 C180CoA + 0.1 C140CoA → CoA + 0.01 pc in the cytosol. RXN01059, no gene assigned.
- H2O + 0.005 pc → 0.5 Sn-Glycero-3-phosphocholine + H + 0.02 C100 + 0.06 C120 + 0.27 C160 + 0.17 C161 + 0.05 C180 + 0.24 C181 + 0.1 C140 in the cytosol. RXN01348, no gene assigned.
- C120 + 4 H + MALCoA + 3 NADPH + O2 → CO2 + CoA + 3 H2O + 3 NADP + C141 in the cytosol. RXN00721, no gene assigned.
- C141 + ATP + CoA ⇌ AMP + C141CoA + PPi in the cytosol. RXN00700, no gene assigned.
- C140 + 3 H + MALCoA + 2 NADPH → CO2 + CoA + H2O + 2 NADP + C160 in the cytosol. RXN00724, no gene assigned.
- C160 + H2O2 → C161 + 2 H2O in the cytosol. RXN00001, no gene assigned.
- C161 + ATP + CoA ⇌ AMP + C161CoA + PPi in the cytosol. RXN00704, no gene assigned.
- C160 + 3 H + MALCoA + 2 NADPH → CO2 + CoA + H2O + 2 NADP + C180 in the cytosol. RXN00730, no gene assigned.
- C180 + H2O2 → C181 + 2 H2O in the cytosol. RXN00002, no gene assigned.
- C160 + 4 H + MALCoA + 3 NADPH + O2 → CO2 + CoA + 3 H2O + 3 NADP + C181 in the cytosol. RXN00733, no gene assigned.
- C140 + 4 H + MALCoA + 3 NADPH + O2 → CO2 + CoA + 3 H2O + 3 NADP + C161 in the cytosol. RXN00727, no gene assigned.
- Sn-Glycero-3-phosphocholine + H2O → CHOL + GL3P + H in the cytosol. RXN00885, no gene assigned.
- ATP + CHOL → ADP + CHOLp + H in the cytosol. RXN00487, no gene assigned.
- CHOLp + CTP + H → CDPCHOL + PPi in the cytosol. RXN00484, no gene assigned.
- GL3P + H2O → Glycerol + Phosphate in the cytosol. RXN00790, no gene assigned.
- H2O + pc → CHOL + H + pa in the cytosol. RXN01350, no gene assigned.
- CTP + H + pa ⇌ CDPdag + PPi in the cytosol. RXN00552, no gene assigned.
- CDPdag + Myo-Inositol → CMP + H + ptd1ino in the cytosol. RXN01340, no gene assigned.
- 0.01 mipc124 + 0.01 ptd1ino → 0.01 a_12dgr + 0.01 mip2c124 in the cytosol. RXN01130, no gene assigned.
- H2O + 0.01 mip2c124 → cer124 + H + man2mi1pD in the cytosol. RXN01124, no gene assigned.
- cer124 + H + NADPH + O2 → cer224 + H2O + NADP in the cytosol. RXN00478, no gene assigned.
- cer224 + H + NADPH + O2 → cer324 + H2O + NADP in the cytosol. RXN00482, no gene assigned.
- cer124 + H + NADPH + O2 → Ceramide 2 Phytosphingosinen C240 C42H85NO4 + H2O + NADP in the cytosol. RXN00480, no gene assigned.
- 0.01 mipc126 + 0.01 ptd1ino → 0.01 a_12dgr + 0.01 mip2c126 in the cytosol. RXN01131, no gene assigned.
- H2O + 0.01 mip2c126 → cer126 + H + man2mi1pD in the cytosol. RXN01125, no gene assigned.
- cer126 + H + NADPH + O2 → cer226 + H2O + NADP in the cytosol. RXN00479, no gene assigned.
- cer226 + H + NADPH + O2 → cer326 + H2O + NADP in the cytosol. RXN00483, no gene assigned.
- cer126 + H + NADPH + O2 → Ceramide 2 Phytosphingosinen C260 C44H89NO4 + H2O + NADP in the cytosol. RXN00481, no gene assigned.
- 0.01 mipc224 + 0.01 ptd1ino → 0.01 a_12dgr + 0.01 mip2c224 in the cytosol. RXN01132, no gene assigned.
- H2O + 0.01 mip2c224 → cer224 + H + man2mi1pD in the cytosol. RXN01126, no gene assigned.
- 0.01 mipc226 + 0.01 ptd1ino → 0.01 a_12dgr + 0.01 mip2c226 in the cytosol. RXN01133, no gene assigned.
- H2O + 0.01 mip2c226 → cer226 + H + man2mi1pD in the cytosol. RXN01127, no gene assigned.
- 0.01 mipc324 + 0.01 ptd1ino → 0.01 a_12dgr + 0.01 mip2c324 in the cytosol. RXN01134, no gene assigned.
- H2O + 0.01 mip2c324 → cer324 + H + man2mi1pD in the cytosol. RXN01128, no gene assigned.
- 0.01 mipc326 + 0.01 ptd1ino → 0.01 a_12dgr + 0.01 mip2c326 in the cytosol. RXN01135, no gene assigned.
- H2O + 0.01 mip2c326 → cer326 + H + man2mi1pD in the cytosol. RXN01129, no gene assigned.
- ATP + 0.01 ptd1ino → ADP + H + 0.01 ptd3ino in the cytosol. RXN01337, no gene assigned.
- ATP + 0.01 ptd3ino → ADP + H + 0.01 ptd134bp in the cytosol. RXN01332, no gene assigned.
- ATP + 0.01 ptd3ino → ADP + H + 0.01 ptd135bp in the cytosol. RXN01333, no gene assigned.
- H2O + 0.01 ptd135bp → Phosphate + 0.01 ptd3ino in the cytosol. RXN01331, no gene assigned.
- ATP + 0.01 ptd1ino → ADP + H + 0.01 ptd4ino in the cytosol. RXN01338, no gene assigned.
- ATP + 0.01 ptd4ino → ADP + H + 0.01 ptd145bp in the cytosol. RXN01336, no gene assigned.
- ptd345tp + H2O ⇌ ptd145bp + Phosphate in the cytosol. RXN00124, no gene assigned.
- H2O + 0.01 ptd145bp → Phosphate + 0.01 ptd4ino in the cytosol. RXN01334, no gene assigned.
- H2O + 0.01 ptd145bp → 0.01 a_12dgr + H + 1D myo Inositol 1 4 5 trisphosphate C6H9O15P3 in the cytosol. RXN01335, no gene assigned.
- 0.229 ptd1ino [cytosol] + 0.514 pc [cytosol] + 0.039 ps [cytosol] + 0.324 pe [cytosol] + 0.026 pa [cytosol] + 0.235 pg [mitochondrion] + 0.026 cl [mitochondrion] + 0.012 Fecosterol C28H46O [endoplasmic reticulum] → PHOSPHOLIPID [cell]. RXNPhoslip, no gene assigned.
- 0.44 Protein [cell] + 0.07 RNA [cell] + 0.036 DNA [cell] + 0.07 PHOSPHOLIPID [cell] + 0.28 CARBOHYDRATE [cell] + 0.01 COF [cell] + 17.37 ATP [cytosol] → Biomass [cell] + 17.37 ADP [cytosol] + 17.37 Phosphate [cytosol]. RXNBiomass, no gene assigned.
- CDPdag + SER ⇌ CMP + H + ps in the cytosol. RXN01411, no gene assigned.
- ATP + pa → ADP + dagpy in the cytosol. RXN01275, no gene assigned.
- dagpy + H2O → H + pa + Phosphate in the cytosol. RXN01060, no gene assigned.
- H + C160CoA + SER → a_3dsphgn + CO2 + CoA in the cytosol. RXN01509, no gene assigned.
- Glycylpeptide C4H7N2O3R + C140CoA → CoA + N Tetradecanoylglycylpeptide C18H32N2O4R in the cytosol. RXN00842, no gene assigned.
- ACCoA + 9 H + 3 MALCoA + 6 NADPH → 3 CO2 + 3 CoA + 3 H2O + 6 NADP + C080CoA in the cytosol. RXN00710, no gene assigned.
- C080CoA + 3 H + MALCoA + 2 NADPH → CO2 + CoA + H2O + 2 NADP + C100CoA in the cytosol. RXN00713, no gene assigned.
- C100CoA + 3 H + MALCoA + 2 NADPH → CO2 + CoA + H2O + 2 NADP + C120CoA in the cytosol. RXN00716, no gene assigned.
- C120CoA + 3 H + MALCoA + 2 NADPH → CO2 + CoA + H2O + 2 NADP + C140CoA in the cytosol. RXN00719, no gene assigned.
- ACCoA + Spermine C10H30N4 → N1 Acetylspermine C12H31N4O + CoA + H in the cytosol. RXN00592, no gene assigned.
- N1 Acetylspermine C12H31N4O + H2O + O2 → N1-Acetylspermidine + 3 Aminopropanal C3H8NO + H2O2 in the cytosol. RXN01369, no gene assigned.
- N1-Acetylspermidine + H2O + O2 → 3 Aminopropanal C3H8NO + N Acetylputrescine C6H15N2O + H2O2 in the cytosol. RXN01368, no gene assigned.
- 3 Aminopropanal C3H8NO + H2O + NAD → Beta-Alanine + 2 H + NADH in the cytosol. RXN00360, no gene assigned.
- Beta-Alanine + ATP + pantR → AMP + H + pntoR + PPi in the cytosol. RXN01277, no gene assigned.
- N Acetylputrescine C6H15N2O + H2O + O2 → H2O2 + N4 Acetylaminobutanal C6H11NO2 + NH4 in the cytosol. RXN00384, no gene assigned.
- H2O + N4 Acetylaminobutanal C6H11NO2 + NAD → a_4aabutn + 2 H + NADH in the cytosol. RXN01171, no gene assigned.
- a_4aabutn + H2O → a_4abut + AC in the cytosol. RXN00221, no gene assigned.
- ACCoA + hom ⇌ O Acetyl L homoserine C6H11NO4 + CoA in the cytosol. RXN00975, no gene assigned.
- O Acetyl L homoserine C6H11NO4 + Methanethiol CH4S → AC + H + MET in the cytosol. RXN00317, no gene assigned.
- ATP + H2O + MET → SAM + Phosphate + PPi in the cytosol. RXN01093, no gene assigned.
- ATP + MET + TRNA(Met) → AMP + L-Methionyl-tRNA (Met) + PPi in the cytosol. RXN01101, no gene assigned.
- 0.959 ALA [cytosol] + 0.296 ARG [cytosol] + 0.286 ASN [cytosol] + 0.286 ASP [cytosol] + 0.034 CYS [cytosol] + 0.366 GLN [cytosol] + 0.366 GLU [cytosol] + 1.189 GLY [cytosol] + 0.251 HIS [cytosol] + 0.593 ILE [cytosol] + 0.76 LEU [cytosol] + 0.22 LYS [cytosol] + 0.148 MET [cytosol] + 0.477 PHE [cytosol] + 1.198 PRO [cytosol] + 0.648 SER [cytosol] + 0.768 THR [cytosol] + 0.004 TRP [cytosol] + 0.113 TYR [cytosol] + 0.801 VAL [cytosol] + 41.5 ATP [cytosol] → 41.5 ADP [cytosol] + 41.5 Phosphate [cytosol] + Protein [cell]. RXNProt, no gene assigned.
- O Acetyl L homoserine C6H11NO4 + H2S → AC + H + hcys in the cytosol. RXN00318, no gene assigned.
- SAM + hcys → SAH + H + MET in the cytosol. RXN00928, no gene assigned.
- a_5mTHF + hcys → H + MET + THF in the cytosol. RXN01097, no gene assigned.
- ATP + GLU + THF ⇌ ADP + H + Phosphate + THFglu in the cytosol. RXN01557, no gene assigned.
- 0.188 NAD [cytosol] + 0.168 NADP [cytosol] + 0.163 CoA [cytosol] + 0.146 Ubiquinone 6 C39H58O4 [mitochondrion] + 0.281 THF [cytosol] + 0.274 FMN C17H19N4O9P [cytosol] + 0.159 FAD [cytosol] + 0.147 Heme A C49H55FeN4O6 [mitochondrion] → COF [cell]. RXNSmMol, no gene assigned.
- hcys + 5 Methyltetrahydropteroyltri L glutamate C25H36N8O12 → Tetrahydropteroyltri L glutamate C24H34N8O12 + MET in the cytosol. RXN01113, no gene assigned.
- O Acetyl L homoserine C6H11NO4 + CYS → AC + cyst + H in the cytosol. RXN01095, no gene assigned.
- cyst + H2O → hcys + NH4 + PYR in the cytosol. RXN00534, no gene assigned.
- LAC + NAD ⇌ PYR + NADH + H in the cytosol. RXN00006, no gene assigned.
- a_2obut + H + PYR → a_2ahbut + CO2 in the cytosol. RXN00244c, no gene assigned.
- a_2ahbut + H + NADPH → a_23dhmp + NADP in the cytosol. RXN01036c, no gene assigned.
- a_23dhmp → a_3mop + H2O in the cytosol. RXN00575c, no gene assigned.
- AKG + ILE ⇌ a_3mop + GLU in the cytosol. RXN01000, no gene assigned.
- ATP + GLU + NH4 → ADP + GLN + H + Phosphate in the cytosol. RXN00835, no gene assigned.
- CHOR + GLN → adcho + GLU in the cytosol. RXN00139, no gene assigned.
- ATP + GLU → ADP + L-Glutamate 5-phosphate in the cytosol. RXN00843, no gene assigned.
- L-Glutamate 5-phosphate + H + NADPH → L-Glutamate 5-semialdehyde + NADP + Phosphate in the cytosol. RXN00793, no gene assigned.
- L-Glutamate 5-semialdehyde ⇌ a_1pyr5c + H + H2O in the cytosol. RXN00791, no gene assigned.
- a_1pyr5c + 2 H + NADPH → NADP + PRO in the cytosol. RXN01272, no gene assigned.
- ORN ⇌ PRO + NH4 in the cytosol. RXN00004, no gene assigned.
- ATP + PRO + trnaPRO → AMP + PPi + L-Prolyl-tRNA(Pro) in the cytosol. RXN01403, no gene assigned.
- ATP + CYS + GLU → ADP + Gamma-L-Glutamyl-L-cysteine + H + Phosphate in the cytosol. RXN00844, no gene assigned.
- GLU + H2O + NAD → AKG + H + NADH + NH4 in the cytosol. RXN00846, no gene assigned.
- AKG + L erythro 4 Hydroxyglutamate C5H8NO5 → a_4H2Oglt + GLU in the cytosol. RXN00643, no gene assigned.
- ATP + GLU + TRNA (Glu) → AMP + L-Glutamyl-tRNA(Glu) + PPi in the cytosol. RXN00861, no gene assigned.
- GLU + 3-(Imidazol-4-yl)-2-oxopropyl phosphate → AKG + L-Histidinol phosphate in the cytosol. RXN00977, no gene assigned.
- AKG + H + NADPH + NH4 → GLU + H2O + NADP in the cytosol. RXN00847, no gene assigned.
- AKG + LEU ⇌ a_4mop + GLU in the cytosol. RXN01044, no gene assigned.
- GLU + 2-Oxo-3-hydroxy-4-phosphobutanoate ⇌ AKG + O-Phospho-4-hydroxy-L-threonine in the cytosol. RXN01254, no gene assigned.
- AKG + GLN + H + NADH → 2 GLU + NAD in the cytosol. RXN00854, no gene assigned.
- AKG + PHE ⇌ GLU + PHPYR in the cytosol. RXN01327, no gene assigned.
- a_3php + GLU → AKG + pSER in the cytosol. RXN01413, no gene assigned.
- AKG + ORN → GLU + L-Glutamate 5-semialdehyde in the cytosol. RXN01264, no gene assigned.
- L2aADP6sa + GLU + H + NADPH ⇌ H2O + NADP + saccrp in the cytosol. RXN01490, no gene assigned.
- H2O + NAD + saccrp ⇌ AKG + H + LYS + NADH in the cytosol. RXN01491, no gene assigned.
- AKG + O2 + Taurine C2H7NO3S → Aminoacetaldehyde + CO2 + H + SO3 + SUCC in the cytosol. RXN01553, no gene assigned.
- 3 H2O + H2S + 3 NADP ⇌ 5 H + 3 NADPH + SO3 in the cytosol. RXN01549, no gene assigned.
- H2O + O-Succinyl-L-homoserine ⇌ a_2obut + H + NH4 + SUCC in the cytosol. RXN01521, no gene assigned.
- ACP2C + H2O ⇌ a_2obut + NH4 in the cytosol. RXN00015, no gene assigned.
- AKG + TRP ⇌ GLU + INDPYR in the cytosol. RXN01617, no gene assigned.
- a_34hpp + GLU → AKG + TYR in the cytosol. RXN01628, no gene assigned.
- AKG + VAL ⇌ a_3mob + GLU in the cytosol. RXN01667, no gene assigned.
- a_2kmb + GLU → AKG + MET in the cytosol. RXN01646, no gene assigned.
- a_3mob + ACCoA + H2O → a_3c3hmp + CoA + H in the cytosol. RXN01032, no gene assigned.
- a_2ippm + H2O ⇌ a_3c3hmp in the cytosol. RXN01031, no gene assigned.
- a_10fTHF + TYR → N Formyl L tyrosine C10H10NO4 + H + THF in the cytosol. RXN01622, no gene assigned.
- ATP + TRNA(Tyr) + TYR → AMP + PPi + L-Tyrosyl-tRNA(Tyr) in the cytosol. RXN01631, no gene assigned.
- ATP + LYS + TRNA(Lys) → AMP + L-Lysine-tRNA (Lys) + PPi in the cytosol. RXN01065, no gene assigned.
- H2O + pSER → Phosphate + SER in the cytosol. RXN01414, no gene assigned.
- NADP + SER ⇌ a_2amsa + H + NADPH in the cytosol. RXN01061, no gene assigned.
- ACCoA + SER → ACSER + CoA in the cytosol. RXN01506, no gene assigned.
- ACSER + H2S → AC + CYS + H in the cytosol. RXN00531, no gene assigned.
- ATP + CYS + TRNA(Cys) → AMP + L-Cysteinyl-tRNA(Cys) + PPi in the cytosol. RXN00536, no gene assigned.
- a_4ppan + CTP + CYS → a_4ppcys + CMP + H + PPi in the cytosol. RXN01379, no gene assigned.
- a_4ppcys + H → CO2 + Pantetheine 4'-phosphate in the cytosol. RXN01376, no gene assigned.
- ATP + H + Pantetheine 4'-phosphate → dpCoA + PPi in the cytosol. RXN01422, no gene assigned.
- ATP + dpCoA → ADP + CoA + H in the cytosol. RXN00613, no gene assigned.
- CYS + O-Succinyl-L-homoserine → cyst + H + SUCC in the cytosol. RXN01520, no gene assigned.
- O Acetyl L homoserine C6H11NO4 + CYS + GLY + H + xu5pD → a_4abut + a_4mpetz + AC + CO2 + 3 H2O + NH4 + PYR in the cytosol. RXN01584, no gene assigned.
- H + 2 PYR → alac_S + CO2 in the cytosol. RXN00248c, no gene assigned.
- alac_S + H + NADPH → a_23dhmb + NADP in the cytosol. RXN01035c, no gene assigned.
- a_23dhmb → a_3mob + H2O in the cytosol. RXN00574c, no gene assigned.
- ATP + HCO3 + PYR → ADP + H + OAA + Phosphate in the cytosol. RXN01285, no gene assigned.
- a_2mahmp + a_4mpetz + H → PPi + Thiamin monophosphate in the cytosol. RXN01598, no gene assigned.
- ATP + Thiamin monophosphate ⇌ ADP + Thiamine diphosphate in the cytosol. RXN01597, no gene assigned.
- ATP + Thiamine diphosphate → ADP + Thiamin triphosphate C12H16N4O10P3S in the cytosol. RXN01594, no gene assigned.
- O Acetyl L homoserine C6H11NO4 + CYS + GLY + H + R5P → a_4abut + a_4mpetz + AC + CO2 + 3 H2O + NH4 + PYR in the cytosol. RXN01585, no gene assigned.
- SER → NH4 + PYR in the cytosol. RXN01508, no gene assigned.
- ATP + SER + trnaSER → AMP + PPi + SERtrna in the cytosol. RXN01512, no gene assigned.
- a_3ig3p + SER → G3P + H2O + TRP in the cytosol. RXN01613, no gene assigned.
- D-Fructose 1,6-bisphosphate ⇌ DHAP + G3P in the cytosol. RXN00740, no gene assigned.
- D-Fructose 1-phosphate ⇌ DHAP + D-Glyceraldehyde in the cytosol. RXN00742, no gene assigned.
- Sedoheptulose 1,7-bisphosphate ⇌ DHAP + E4P in the cytosol. RXN00744, no gene assigned.
- DHAP + H + NADH → GL3P + NAD in the cytosol. RXN00786, no gene assigned.
- DHAP → Methylglyoxal + Phosphate in the cytosol. RXN01112, no gene assigned.
- DHAP + IMASP → 2 H2O + Phosphate + Quinolinate in the cytosol. RXN01454, no gene assigned.
- DHAP ⇌ G3P in the cytosol. RXN01599, no gene assigned.
- G3P + NAD + Phosphate ⇌ a_13dpg + H + NADH in the cytosol. RXN00809, no gene assigned.
- a_13dpg ⇌ a_23dpg + H in the cytosol. RXN00615, no gene assigned.
- a_13dpg + ADP ⇌ a_3pg + ATP in the cytosol. RXN01313, no gene assigned.
- a_3pg + NAD → a_3php + H + NADH in the cytosol. RXN01311, no gene assigned.
- a_3pg ⇌ a_2pg in the cytosol. RXN01317, no gene assigned.
- a_2pg ⇌ H2O + PEP in the cytosol. RXN00645, no gene assigned.
- E4P + H2O + PEP → a_2dda7p + Phosphate in the cytosol. RXN00565, no gene assigned.
- a_2dda7p → a_3dhq + Phosphate in the cytosol. RXN00590, no gene assigned.
- a_3dhq → a_3dhsk + H2O in the cytosol. RXN00591, no gene assigned.